MNXR135296: Chondroitin-D-glucuronate 5-epimerase

Reaction: Dermatan = Chondroitin
Not balanced or not checked.
EC numbers: 5.1.3.19 (chondroitin-glucuronate 5-epimerase)

The same reaction in each source database:
- ModelSEED rxn06590 (Chondroitin-D-glucuronate 5-epimerase; R04104): Chondroitin = 3 H+ + Dermatan
